L-lysine biosynthesis via DAP pathway in Salmonella choleraesuis (strain SC-B67)

Class: Amino-acid biosynthesis

Sub-pathway: (S)-tetrahydrodipicolinate from L-aspartate
Step 4 of 4: 4-hydroxy-tetrahydrodipicolinate reductase, gene dapB (SCH_0058), UniProt Q57TJ7, EC 1.17.1.8
  (S)-2,3,4,5-tetrahydrodipicolinate + NAD(+) + H2O = (2S,4S)-4-hydroxy-2,3,4,5-tetrahydrodipicolinate + NADH + H(+) [RHEA:35323]
  (S)-2,3,4,5-tetrahydrodipicolinate + NADP(+) + H2O = (2S,4S)-4-hydroxy-2,3,4,5-tetrahydrodipicolinate + NADPH + H(+) [RHEA:35331]
  Location: Cytoplasm
  Function: Catalyzes the conversion of 4-hydroxy-tetrahydrodipicolinate (HTPA) to tetrahydrodipicolinate.
  Evidence for the pathway: by sequence model

Sub-pathway: LL-2,6-diaminopimelate from (S)-tetrahydrodipicolinate (succinylase route)
Step 1 of 3: 2,3,4,5-tetrahydropyridine-2,6-dicarboxylate N-succinyltransferase, gene dapD (SCH_0213), UniProt Q57T42, EC 2.3.1.117
  (S)-2,3,4,5-tetrahydrodipicolinate + succinyl-CoA + H2O = (S)-2-succinylamino-6-oxoheptanedioate + CoA [RHEA:17325]
  Location: Cytoplasm
  Evidence for the pathway: by sequence model
Step 3 of 3: Succinyl-diaminopimelate desuccinylase, gene dapE (SCH_2478), UniProt Q57LM8, EC 3.5.1.18
  N-succinyl-(2S,6S)-2,6-diaminopimelate + H2O = (2S,6S)-2,6-diaminopimelate + succinate [RHEA:22608]
  Cofactors: Zn(2+), Co(2+)
  Evidence for the pathway: by sequence model
